MNXR201370: brassinosteroid 6-oxygenase

Reaction: 2 reduced [NADPH--hemoprotein reductase] + 6-deoxocastasterone + 2 O2 = 2 oxidized [NADPH--hemoprotein reductase] + castasterone + 3 H2O
Not balanced or not checked.
Compounds:
- reduced [NADPH--hemoprotein reductase] (MNXM1090405; rheaG:11964)
- 6-deoxocastasterone (MNXM735210; chebi:20712), C28H50O4, charge 0, SMILES CC(C)[C@H](C)[C@@H](O)[C@H](O)[C@@H](C)[C@H]1CC[C@H]2[C@@H]3CC[C@H]4C[C@H](O)[C@H](O)C[C@]4(C)[C@H]3CC[C@]12C
- O2 (MNXM735438; chebi:15379), O2, charge 0, SMILES O=O
- oxidized [NADPH--hemoprotein reductase] (MNXM1090406; rheaG:11965)
- castasterone (MNXM736443; chebi:23051), C28H48O5, charge 0, SMILES CC(C)[C@H](C)[C@@H](O)[C@H](O)[C@@H](C)[C@H]1CC[C@H]2[C@@H]3CC(=O)[C@H]4C[C@H](O)[C@H](O)C[C@]4(C)[C@H]3CC[C@]12C
- H2O (WATER; mnx:WATER), H2O, charge 0, SMILES [H]O[H]
EC numbers: 1.14.14.179 (brassinosteroid 6-oxygenase)

The same reaction in each source database:
- Rhea 70031: 6-deoxocastasterone + 2 reduced [NADPH--hemoprotein reductase] + 2 O2 = castasterone + 2 oxidized [NADPH--hemoprotein reductase] + 3 H2O + 2 H(+)
